A compound

## Properties
- Formula: C8H9NO3
- Exact mass: 167.0582
- Mol weight: 167.16

## Reactions
- Pyridoxine + Oxygen <=> this compound + Hydrogen peroxide (R01910, EC 1.1.99.9)
- this compound + NAD+ <=> 5-Pyridoxolactone + NADH + H+ (R05084, EC 1.1.1.416)
- Pyridoxine + Acceptor <=> this compound + Reduced acceptor (R07154, EC 1.1.99.9)
- this compound + NAD+ + H2O <=> 3-Hydroxy-4-hydroxymethyl-2-methylpyridine-5-carboxylate + NADH + H+ (R12265, EC 1.2.1.102)

## Pathways
- Vitamin B6 metabolism (map00750)

Name of this compound: Isopyridoxal
KEGG compound C06051

## Cross-references
- CAS: 6560-46-9
- PubChem: 8322
- ChEBI: 17889
- J-GLOBAL: J100.295C
